OptFlux repository model iCAC490: Glycoxylate and dicarboxylate metabolism
Organism: Clostridium acetobutylicum ATCC 824
9 reactions and 5 genes.

- ATP + Formate + 0.47 H+ + Tetrahydrofolate ⇌ ADP + Orthophosphate + 10-Formyltetrahydrofolate in the cytoplasm. Formate:tetrahydrofolate ligase (ADP-forming) (EC 3.5.4.9, 6.3.4.3), encoded by CAC2083|CAC3201.
- NADPH + 5,10-Methenyltetrahydrofolate ⇌ NADP+ + 5,10-Methylenetetrahydrofolate in the cytoplasm. 5,10-methylenetetrahydrofolate:NADP+ oxidoreductase (EC 1.5.1.5), encoded by CAC2083.
- H+ + Hydroxypyruvate → CO2 + Glycolaldehyde in the cytoplasm. hydroxypyruvate carboxy-lyase (glycolaldehyde-forming) (EC 4.1.1.40), encoded by Unassigned.
- H2O + NAD+ + Glycolaldehyde ⇌ NADH + 2 H+ + Glycolate in the cytoplasm. glycolaldehyde:NAD+ oxidoreductase (EC 1.2.1.21), encoded by Unassigned.
- NAD+ + Glycolate ⇌ NADH + Glyoxylate + H+ in the cytoplasm. Glycolate:NAD+ oxidoreductase (EC 1.1.1.26, 1.1.1.29), encoded by CAC2945.
- 2 Glyoxylate + H+ → CO2 + 2-Hydroxy-3-oxopropanoate in the cytoplasm. glyoxylate carboxy-lyase (dimerizing (EC 4.1.1.47), encoded by Unassigned.
- NADP+ + D-Glycerate ⇌ NADPH + H+ + 2-Hydroxy-3-oxopropanoate in the cytoplasm. (R)-Glycerate:NADP+ oxidoreductase (EC 1.1.1.60), encoded by Unassigned.
- H2O + Acetyl-CoA + Glyoxylate → CoA + 0.99 H+ + (S)-Malate in the cytoplasm. acetyl-CoA:glyoxylate C-acetyltransferase (thioester-hydrolysing, (EC 2.3.3.9), encoded by Unassigned.
- ATP + 0.57 H+ + dCMP ⇌ ADP + dCDP in the cytoplasm. ATP:dCMP phosphotransferase (EC 2.7.4.14), encoded by CAC1848.

Genes: Unassigned, CAC2945, CAC2083|CAC3201, CAC2083, CAC1848